Olfr1305 (MGI:MGI:3031139)
Organism: Mus musculus
Type: Gene Ontology causal activity model

Annotated activities:
- Or4f56 acts causally upstream of or within sensory perception of smell [PMID 14611657]
- Or4f56 acts causally upstream of or within G protein-coupled receptor signaling pathway [PMID 14611657]
- Or4f56 has olfactory receptor activity [PMID 14611657]
Other statements:
- Or4f56 (located in membrane) [PMID 14611657]